XB-ART-56490. Late Endosomes Act as mRNA Translation Platforms and Sustain Mitochondria in Axons. PMID: 30612743
GO-CAM causal activity model. Organism: Xenopus laevis.

Activities in causal order:
1. activity of rab7a.L [PMID 30612743]
   occurs in: late endosome (part of axon (part of retinal ganglion cell)) [PMID 30612743]
   is causally upstream of or within, positive effect (+) step 2 (translation) [PMID 30612743]
2. translation
   occurs in: axon (part of retinal ganglion cell) [PMID 30612743]
3. activity of rab5a.L [PMID 30612743]
   occurs in: early endosome [PMID 30612743]
   is causally upstream of or within step 4 (axon extension) [PMID 30612743]
4. axon extension
   occurs in: retinal ganglion cell [PMID 30612743]
Other statements:
- lamp1.L (located in late endosome) [PMID 30612743]

Gene products: lamp1.L, rab5a.L, rab7a.L